MNXR132862: cytokinin dehydrogenase

Reaction: Reduced acceptor + 3-methyl-2-butenal + adenine = menadione + N(6)-dimethylallyladenine + H2O
Not balanced or not checked.
Compounds:
- Reduced acceptor (MNXM1102420; sabiorkM:3063)
- 3-methyl-2-butenal (MNXM1359; chebi:15825), C5H8O, charge 0, SMILES CC(C)=CC=O
- adenine (MNXM168; chebi:16708), C5H5N5, charge 0, SMILES NC1=C2N=CNC2=NC=N1
- menadione (MNXM2397; chebi:28869), C11H8O2, charge 0, SMILES CC1=CC(=O)C2=CC=CC=C2C1=O
- N(6)-dimethylallyladenine (MNXM727256; chebi:17660), C10H13N5, charge 0, SMILES CC(C)=CCNC1=C2N=CNC2=NC=N1
- H2O (WATER; mnx:WATER), H2O, charge 0, SMILES [H]O[H]
EC numbers: 1.5.99.12 (cytokinin dehydrogenase)

The same reaction in each source database:
- SABIO-RK 6664: H2O + N6-(delta2-Isopentenyl)-adenine + Menadione = Adenine + Reduced acceptor + 3-Methylbut-2-enal
